Organism: Leptospira interrogans serogroup Icterohaemorrhagiae serovar Lai (strain 56601)

Sub-pathway: pyridoxine 5'-phosphate from D-erythrose 4-phosphate
Step 3 of 5: Phosphoserine aminotransferase, gene serC (LA_0366), UniProt Q8F930, EC 2.6.1.52
  O-phospho-L-serine + 2-oxoglutarate = 3-phosphooxypyruvate + L-glutamate [RHEA:14329]
  4-(phosphooxy)-L-threonine + 2-oxoglutarate = (R)-3-hydroxy-2-oxo-4-phosphooxybutanoate + L-glutamate [RHEA:16573]
  Cofactors: pyridoxal 5'-phosphate
  Location: Cytoplasm
  Function: Catalyzes the reversible conversion of 3-phosphohydroxypyruvate to phosphoserine and of 3-hydroxy-2-oxo-4-phosphonooxybutanoate to phosphohydroxythreonine.
  Evidence for the pathway: by sequence model

Pathway: pyridoxine 5'-phosphate biosynthesis (cofactor biosynthesis) in Leptospira interrogans serogroup Icterohaemorrhagiae serovar Lai (strain 56601).
